A compound

Properties
Formula: C12H9ClO4
Exact mass: 252.0189
Mol weight: 252.65

Reactions
2,3-Dihydroxy-4'-chlorobiphenyl + Oxygen <=> this compound (R05245, EC 1.13.11.39)
this compound + H2O <=> 4-Chlorobenzoate + 2-Hydroxy-2,4-pentadienoate (R05359, EC 3.7.1.8)

Pathways
Dioxin degradation (map00621)
Metabolic pathways (map01100)
Microbial metabolism in diverse environments (map01120)
Degradation of aromatic compounds (map01220)

Modules
Biphenyl degradation, biphenyl => 2-oxopent-4-enoate + benzoate (M00543)

Name of this compound: 2-Hydroxy-6-oxo-6-(4'-chlorophenyl)-hexa-2,4-dienoate
KEGG compound C06587

Cross-references
PubChem: 8815
ChEBI: 28978
NIKKAJI: J2.762.473A
